A KEGG ortholog group

[Functional classification]
- KEGG Orthology (KO) > Not Included in Pathway or Brite > Unclassified: metabolism > Enzymes with EC numbers
- Enzymes > 5. Isomerases > 5.3  Intramolecular oxidoreductases > 5.3.1  Interconverting aldoses and ketoses, and related compounds > 5.3.1.34  this ortholog

Name of this ortholog: D-erythrulose 4-phosphate isomerase
KEGG ortholog K21911
Symbol: eryI
EC: 5.3.1.34

[Cross-references]
- COG: COG0698

[References]
- Barbier T et al. Erythritol feeds the pentose phosphate pathway via three new isomerases leading to D-erythrose-4-phosphate in Brucella. Proc Natl Acad Sci U S A 111:17815-20 (2014) PMID:25453104
